Organism: Homo sapiens

Regulation collected from pathway and interaction resources:
1. Signalling regulators without a cited paper, each activates [this gene product]: CIITA [Wang]
2. Binding partners, no direction known: RFX5 [BioGRID, HINT, HPRD, IntAct; PMID 9118943, 10938133, 26496610, 33961781, 20732328]; RFXANK [HINT, HPRD, IntAct, Lit-BM-17; PMID 10825209, 10938133, 11463838, 25752541, 33961781]

Intercellular roles and location: intracellular

Target: RFXAP
Identifier: O00287
Protein name: Regulatory factor X-associated protein